cholesteryl phosphate
Homo sapiens, Comparative Toxicogenomics Database, MeSH C033095

Effects on cell and tissue processes:
- [gypenoside affects steroid metabolic process] which results in decreased abundance of cholesteryl phosphate, in Liver, Cell Line, Tumor (PMID 37604220)
